TolR protein (tolR, PA0970)

Organism: Pseudomonas aeruginosa PAO1
Location: Cytoplasmic Membrane
General function: transport, protein transport
Specific function: transporter activity